MetR regulon
Sulfitobacter sp. EE-36, RegPrecise 3

Biological process: Methionine biosynthesis
Effector: Homocysteine
Regulator family: LysR
Regulator locus tag: EE36_03123
Regulog: MetR - Rhodobacterales
Regulator type: Transcription factor
Regulation mode: repressor (activator)
Size: 2 genes in 2 operons
Method: comparative genomics reconstruction; positions are relative to the first gene's start codon

Regulated operons:
- metF. Site: ATGAGTTTGTTTCAC at -64 (score 4.9). Genes: metF (EE36_03128): 5,10-methylenetetrahydrofolate reductase (EC 1.5.1.20).
- metR. Site: GTGAAACAAACTCAT at -47 (score 4.9). Genes: metR (EE36_03123): Homocysteine-responsive transcriptional regulator of methionine metabolism, LysR family.
